Caption: Canonical Mitogen Activated Protein Kinase (MAPK) pathway signaling.
Paper: Understanding the biology of melanoma and therapeutic implications. Ryan J Sullivan, et al. Hematol Oncol Clin North Am. ;28(3):437-453. PMC4116747, F1
Pathway figure: Canonical Mitogen Activated Protein Kinase (MAPK) pathway signaling
